Organism: Lophophora williamsii (Peyote) (Echinocactus williamsii)

Member: Cytochrome P450 monooxygenase 76AD131, gene CYP76AD131, UniProt P0DXJ6, EC 1.14.-.-
  tyramine + reduced [NADPH--hemoprotein reductase] + O2 => dopamine + oxidized [NADPH--hemoprotein reductase] + H2O + H(+) [RHEA:80963] PMID:38835170
  3-methoxytyramine + reduced [NADPH--hemoprotein reductase] + O2 => 3,4-dihydroxy-5-methoxyphenethylamine + oxidized [NADPH--hemoprotein reductase] + H2O + H(+) [RHEA:80967] PMID:38835170
  Cofactors: heme
  Location: Membrane; Single-pass membrane protein
  Evidence for the pathway: experimental (PMID:38835170)
Member: Cytochrome P450 monooxygenase 76AD94, gene CYP76AD94, UniProt A0AA51VJB7, EC 1.14.-.-
  L-tyrosine + reduced [NADPH--hemoprotein reductase] + O2 => L-dopa + oxidized [NADPH--hemoprotein reductase] + H2O + H(+) [RHEA:81063] PMID:37675639
  Cofactors: heme
  Location: Membrane; Single-pass membrane protein
  Evidence for the pathway: experimental (PMID:37675639)
Member: N-methyltransferase, gene NMT, UniProt A0AA51VIL5, EC 2.1.1.27
  3-methoxytyramine + S-adenosyl-L-methionine => N-methyl-3-methoxytyramine + S-adenosyl-L-homocysteine + H(+) [RHEA:81003] PMID:37675639
  mescaline + S-adenosyl-L-methionine => N-methylmescaline + S-adenosyl-L-homocysteine + H(+) [RHEA:81035] PMID:37675639
  tyramine + S-adenosyl-L-methionine => N-methyltyramine + S-adenosyl-L-homocysteine + H(+) [RHEA:14865] PMID:37675639
  4-hydroxy-3,5-dimethoxyphenethylamine + S-adenosyl-L-methionine => N-methyl-4-hydroxy-3,5-dimethoxyphenethylamine + S-adenosyl-L-homocysteine + H(+) [RHEA:81027] PMID:37675639
  3-hydroxy-4,5-dimethoxyphenethylamine + S-adenosyl-L-methionine => N-methyl-3-hydroxy-4,5-dimethoxyphenethylamine + S-adenosyl-L-homocysteine + H(+) [RHEA:81019] PMID:37675639
  Function: N-methyltransferase participating in the biosynthesis of natural products derived from phenylethylamine, including mescaline, a natural hallucinogen potentially used in psychotherapeutic treatments (PubMed:37675639). Catalyzes the N-methylation of many substrates, including 3-methoxytyramine, 5-hydroxy-3,4-dimethoxyphenethylamine, 4-hydroxy-3,5-dimethoxyphenethylamine, tyramine and mescaline (PubMed:37675639).
  Evidence for the pathway: experimental (PMID:37675639)
Member: Tyramine N-methyltransferase 1, gene NMT1, UniProt A0AA51VIL7, EC 2.1.1.27
  tyramine + S-adenosyl-L-methionine => N-methyltyramine + S-adenosyl-L-homocysteine + H(+) [RHEA:14865] PMID:38835170
  N-methyltyramine + S-adenosyl-L-methionine => hordenine + S-adenosyl-L-homocysteine + H(+) [RHEA:80991] PMID:38835170
  dopamine + S-adenosyl-L-methionine => N-methyl-dopamine + S-adenosyl-L-homocysteine + H(+) [RHEA:80995] PMID:38835170
  N-methyl-dopamine + S-adenosyl-L-methionine => N,N-dimethyldopamine + S-adenosyl-L-homocysteine + H(+) [RHEA:80999] PMID:38835170
  3-methoxytyramine + S-adenosyl-L-methionine => N-methyl-3-methoxytyramine + S-adenosyl-L-homocysteine + H(+) [RHEA:81003] PMID:37675639, PMID:38835170
  N-methyl-3-methoxytyramine + S-adenosyl-L-methionine => N,N-dimethyl-3-methoxytyramine + S-adenosyl-L-homocysteine + H(+) [RHEA:81007] PMID:38835170
  3,4-dihydroxy-5-methoxyphenethylamine + S-adenosyl-L-methionine => N-methyl-3,4-dihydroxy-5-methoxyphenethylamine + S-adenosyl-L-homocysteine + H(+) [RHEA:81011] PMID:38835170
  N-methyl-3,4-dihydroxy-5-methoxyphenethylamine + S-adenosyl-L-methionine => N,N-dimethyl-3,4-dihydroxy-5-methoxyphenethylamine + S-adenosyl-L-homocysteine + H(+) [RHEA:81015] PMID:38835170
  3-hydroxy-4,5-dimethoxyphenethylamine + S-adenosyl-L-methionine => N-methyl-3-hydroxy-4,5-dimethoxyphenethylamine + S-adenosyl-L-homocysteine + H(+) [RHEA:81019] PMID:38835170
  N-methyl-3-hydroxy-4,5-dimethoxyphenethylamine + S-adenosyl-L-methionine => N,N-dimethyl-3-hydroxy-4,5-dimethoxyphenethylamine + S-adenosyl-L-homocysteine + H(+) [RHEA:81023] PMID:38835170
  4-hydroxy-3,5-dimethoxyphenethylamine + S-adenosyl-L-methionine => N-methyl-4-hydroxy-3,5-dimethoxyphenethylamine + S-adenosyl-L-homocysteine + H(+) [RHEA:81027] PMID:37675639, PMID:38835170
  N-methyl-4-hydroxy-3,5-dimethoxyphenethylamine + S-adenosyl-L-methionine => N,N-dimethyl-4-hydroxy-3,5-dimethoxyphenethylamine + S-adenosyl-L-homocysteine + H(+) [RHEA:81031] PMID:38835170
  mescaline + S-adenosyl-L-methionine => N-methylmescaline + S-adenosyl-L-homocysteine + H(+) [RHEA:81035] PMID:38835170
  N-methylmescaline + S-adenosyl-L-methionine => N,N-dimethylmescaline + S-adenosyl-L-homocysteine + H(+) [RHEA:81039] PMID:38835170
  Function: N-methyltransferase participating in the biosynthesis of natural products derived from phenylethylamine, including mescaline, a natural hallucinogen potentially used in psychotherapeutic treatments (PubMed:37675639, PubMed:38835170). Catalyzes the N-methylation of many substrates, including tyramine, N-methyltyramine, dopamine, N-methyl-dopamine, 3-methoxytyramine, N-methyl-3-methoxytyramine, 3,4-dihydroxy-5-methoxyphenethylamine, N-methyl-3,4-dihydroxy-5-methoxyphenethylamine, 3-hydroxy-4,5-dimethoxyphenethylamine, N-methyl-3-hydroxy-4,5-dimethoxyphenethylamine, 4-hydroxy-3,5-dimethoxyphenethylamine, N-methyl-4-hydroxy-3,5-dimethoxyphenethylamine, mescaline and N-methylmescaline (PubMed:37675639, PubMed:38835170).
  Evidence for the pathway: experimental (PMID:37675639, PMID:38835170)
Member: O-methyltransferase 1, gene OMT1, UniProt P0DXJ9, EC 2.1.1.-
  dopamine + S-adenosyl-L-methionine => 3-methoxytyramine + S-adenosyl-L-homocysteine + H(+) [RHEA:72255] PMID:38835170
  3,4-dihydroxy-5-methoxyphenethylamine + S-adenosyl-L-methionine => 4-hydroxy-3,5-dimethoxyphenethylamine + S-adenosyl-L-homocysteine + H(+) [RHEA:81043] PMID:38835170
  Function: O-methyltransferase participating in the biosynthesis of natural products derived from phenylethylamine, including mescaline, a natural hallucinogen potentially used in psychotherapeutic treatments (PubMed:38835170). Catalyzes the O-methylation of mescaline meta hydroxyl groups, using dopamine and 3,4-dihydroxy-5-methoxyphenethylamine as substrates (PubMed:38835170).
  Evidence for the pathway: experimental (PMID:38835170)
Member: O-methyltransferase 10, gene OMT10, UniProt P0DXJ7, EC 2.1.1.-
  dopamine + S-adenosyl-L-methionine => 4-methoxytyramine + S-adenosyl-L-homocysteine + H(+) [RHEA:81047] PMID:38835170
  3,4-dihydroxy-5-methoxyphenethylamine + S-adenosyl-L-methionine => 3-hydroxy-4,5-dimethoxyphenethylamine + S-adenosyl-L-homocysteine + H(+) [RHEA:81051] PMID:38835170
  3-hydroxy-4,5-dimethoxyphenethylamine + S-adenosyl-L-methionine => mescaline + S-adenosyl-L-homocysteine + H(+) [RHEA:81055] PMID:38835170
  4-hydroxy-3,5-dimethoxyphenethylamine + S-adenosyl-L-methionine => mescaline + S-adenosyl-L-homocysteine + H(+) [RHEA:81059] PMID:38835170
  Evidence for the pathway: experimental (PMID:38835170)
Member: O-methyltransferase 11, gene OMT11, UniProt P0DXJ8, EC 2.1.1.-
  dopamine + S-adenosyl-L-methionine => 4-methoxytyramine + S-adenosyl-L-homocysteine + H(+) [RHEA:81047] PMID:38835170
  3,4-dihydroxy-5-methoxyphenethylamine + S-adenosyl-L-methionine => 3-hydroxy-4,5-dimethoxyphenethylamine + S-adenosyl-L-homocysteine + H(+) [RHEA:81051] PMID:38835170
  3-hydroxy-4,5-dimethoxyphenethylamine + S-adenosyl-L-methionine => mescaline + S-adenosyl-L-homocysteine + H(+) [RHEA:81055] PMID:38835170
  4-hydroxy-3,5-dimethoxyphenethylamine + S-adenosyl-L-methionine => mescaline + S-adenosyl-L-homocysteine + H(+) [RHEA:81059] PMID:38835170
  Function: O-methyltransferase participating in the biosynthesis of natural products derived from phenylethylamine, including mescaline, a natural hallucinogen potentially used in psychotherapeutic treatments (PubMed:38835170). Catalyzes the O-methylation of mescaline para hydroxyl groups, using dopamine, 3,4-dihydroxy-5-methoxyphenethylamine, 3-hydroxy-4,5-dimethoxyphenethylamine and 4-hydroxy-3,5-dimethoxyphenethylamine as substrates (PubMed:38835170).
  Evidence for the pathway: experimental (PMID:38835170)
Member: O-methyltransferase 12, gene OMT12, UniProt A0AA51Z0J6, EC 2.1.1.-
  4-hydroxy-3,5-dimethoxyphenethylamine + S-adenosyl-L-methionine => mescaline + S-adenosyl-L-homocysteine + H(+) [RHEA:81059] PMID:37675639
  dopamine + S-adenosyl-L-methionine => 4-methoxytyramine + S-adenosyl-L-homocysteine + H(+) [RHEA:81047] PMID:37675639
  3,4-dihydroxy-5-methoxyphenethylamine + S-adenosyl-L-methionine => 3-hydroxy-4,5-dimethoxyphenethylamine + S-adenosyl-L-homocysteine + H(+) [RHEA:81051] PMID:37675639
  N-methyl-4-hydroxy-3,5-dimethoxyphenethylamine + S-adenosyl-L-methionine => N-methylmescaline + S-adenosyl-L-homocysteine + H(+) [RHEA:84995] PMID:37675639
  Function: O-methyltransferase participating in the biosynthesis of natural products derived from phenylethylamine, including mescaline, a natural hallucinogen potentially used in psychotherapeutic treatments (PubMed:37675639). Catalyzes the O-methylation of dopamine, 4-hydroxy-3,5-dimethoxyphenethylamine, 4,5-dihydroxy-3-methoxyphenethylamine and N-methyl-4,5-dihydroxy-3-methoxyphenethylamine (PubMed:37675639). Also involved in the conversion of N-methyl-4-hydroxy-3,5-dimethoxyphenethylamine to N-methylmescaline (PubMed:37675639).
  Evidence for the pathway: experimental (PMID:37675639)
Member: O-methyltransferase 13, gene OMT13, UniProt A0AA51VKJ3, EC 2.1.1.-
  dopamine + S-adenosyl-L-methionine => 3-methoxytyramine + S-adenosyl-L-homocysteine + H(+) [RHEA:72255] PMID:37675639
  3,4-dihydroxy-5-methoxyphenethylamine + S-adenosyl-L-methionine => 4-hydroxy-3,5-dimethoxyphenethylamine + S-adenosyl-L-homocysteine + H(+) [RHEA:81043] PMID:37675639
  Function: O-methyltransferase participating in the biosynthesis of natural products derived from phenylethylamine, including mescaline, a natural hallucinogen potentially used in psychotherapeutic treatments (PubMed:37675639). Catalyzes the O-methylation of dopamine and 4,5-dihydroxy-3-methoxyphenethylamine (PubMed:37675639).
  Evidence for the pathway: experimental (PMID:37675639)
Member: O-methyltransferase 16, gene OMT16, UniProt A0AA51Z3S7, EC 2.1.1.-
  dopamine + S-adenosyl-L-methionine => 4-methoxytyramine + S-adenosyl-L-homocysteine + H(+) [RHEA:81047] PMID:37675639
  Function: O-methyltransferase participating in the biosynthesis of natural products derived from phenylethylamine, including mescaline, a natural hallucinogen potentially used in psychotherapeutic treatments (PubMed:37675639). Catalyzes the O-methylation of dopamine to produce 4-methoxytyramine (PubMed:37675639).
  Evidence for the pathway: experimental (PMID:37675639)
Member: O-methyltransferase 5, gene OMT5, UniProt A0AA51VIM4, EC 2.1.1.-
  dopamine + S-adenosyl-L-methionine => 3-methoxytyramine + S-adenosyl-L-homocysteine + H(+) [RHEA:72255] PMID:37675639, PMID:38835170
  3,4-dihydroxy-5-methoxyphenethylamine + S-adenosyl-L-methionine => 4-hydroxy-3,5-dimethoxyphenethylamine + S-adenosyl-L-homocysteine + H(+) [RHEA:81043] PMID:38835170
  Evidence for the pathway: experimental (PMID:37675639, PMID:38835170)
Member: L-tyrosine/L-DOPA decarboxylase 2, gene TyDC2, UniProt A0AA51Z3J4, EC 4.1.1.25, 4.1.1.28
  L-tyrosine + H(+) => tyramine + CO2 [RHEA:14345] PMID:37675639, PMID:38835170
  L-dopa + H(+) => dopamine + CO2 [RHEA:12272] PMID:37675639, PMID:38835170
  Cofactors: pyridoxal 5'-phosphate
  Function: Aromatic amino acid decarboxylase participating in the biosynthesis of natural products derived from phenylethylamine, including mescaline, a natural hallucinogen potentially used in psychotherapeutic treatments (PubMed:37675639, PubMed:38835170). Catalyzes the decarboxylation of L-tyrosine and L-DOPA (PubMed:37675639, PubMed:38835170).
  Evidence for the pathway: experimental (PMID:37675639, PMID:38835170)

Pathway: Aromatic compound metabolism in Lophophora williamsii (Peyote) (Echinocactus williamsii).
